MNXR201044: reaction in the MetaNetX namespace

Reaction: GTP + L-histidyl-[RNA ligase] = diphosphate + N(pros)-(5'-guanosyl-phosphono)-L-histidyl-[RNA ligase]
Not balanced or not checked.
Compounds:
- GTP (MNXM1103553; chebi:37565), C10H12N5O14P3, charge -4, SMILES NC1=NC2=C(N=CN2[C@@H]2O[C@H](COP(=O)([O-])OP(=O)([O-])OP(=O)([O-])[O-])[C@@H](O)[C@H]2O)C(=O)N1
- L-histidyl-[RNA ligase] (MNXM1563262; rheaG:17427)
- diphosphate (MNXM11; chebi:33019), HO7P2, charge -3, SMILES [H]OP(=O)([O-])OP(=O)([O-])[O-]
- N(pros)-(5'-guanosyl-phosphono)-L-histidyl-[RNA ligase] (MNXM1563260; rheaG:17425)

The same reaction in each source database:
- Rhea 68084: L-histidyl-[RNA ligase] + GTP = N(pros)-(5'-guanosyl-phosphono)-L-histidyl-[RNA ligase] + diphosphate
